L-homoseryl-tRNA(Ser) + H2O = tRNA(Ser) + L-homoserine + H(+)
Rhea reaction RHEA:74255

Left side:
- L-homoseryl-tRNA(Ser): GENERIC:18355; reactive part 3'-(L-homoseryl)adenylyl residue (CHEBI:193130)
- H2O [water]: CHEBI:15377; formula H2O, charge 0; SMILES O
Right side:
- tRNA(Ser): GENERIC:9669; reactive part AMP 3'-end residue (CHEBI:78442)
- L-homoserine [L-homoserine zwitterion]: CHEBI:57476; formula C4H9NO3, charge 0; SMILES [NH3+][C@@H](CCO)C(=O)[O-]
- H(+) [hydron]: CHEBI:15378; formula H, charge 1; SMILES [H+]
Reaction SMILES (left to right): *P(=O)([O-])OC[C@H]1O[C@@H](N2C=NC3=C2N=CN=C3N)[C@H](O)[C@@H]1OC(=O)[C@@H]([NH3+])CCO.[H]O[H]>>*P(=O)([O-])OC[C@H]1O[C@@H](N2C=NC3=C(N)N=CN=C32)[C@H](O)[C@@H]1O.[NH3+][C@@H](CCO)C(=O)[O-].[H+]
Status: approved, chemically balanced.

Enzymes curated in Swiss-Prot (2 proteins, 2 organisms):
- Escherichia coli (strain K12): proXp-y, Multifunctional Ser/Thr-tRNA deacylase ProXp-y (P64483; physiological direction left-to-right; experimental; PMID:25918376)
- Escherichia coli O157:H7: proXp-y, Multifunctional Ser/Thr-tRNA deacylase ProXp-y (P64484; physiological direction left-to-right; by similarity)

Literature: PMID:25918376
